MNXR106191: Resistance-Nodulation-Cell Division (RND)

Reaction: hydrogencarbonate (MNXM1094693) [side 1] + 2,4-dinitrophenyl-S-glutathione (MNXM1101886) [side 1] + prostaglandin F2alpha (MNXM1364070) [side 2] = hydrogencarbonate (MNXM1094693) [side 2] + 2,4-dinitrophenyl-S-glutathione (MNXM1101886) [side 2] + prostaglandin F2alpha (MNXM1364070) [side 1]
Mass and charge balanced. Transport between compartments.
Compounds:
- hydrogencarbonate (MNXM1094693; chebi:17544), CHO3, charge -1, SMILES [H]OC(=O)[O-]
- 2,4-dinitrophenyl-S-glutathione (MNXM1101886; chebi:133977), C16H18N5O10S, charge -1, SMILES [NH3+][C@@H](CCC(=O)N[C@@H](CSC1=C([N+](=O)[O-])C=C([N+](=O)[O-])C=C1)C(=O)NCC(=O)[O-])C(=O)[O-]
- prostaglandin F2alpha (MNXM1364070; chebi:57404), C20H33O5, charge -1, SMILES CCCCC[C@H](O)/C=C/[C@@H]1[C@@H](C/C=C\CCCC(=O)[O-])[C@@H](O)C[C@H]1O
EC numbers: 2.A.60.1.5

The same reaction in each source database:
- BiGG r2294 (Resistance-Nodulation-Cell Division (RND)): Bicarbonate [extracellular] + Prostaglandin F2alpha [cytosol] + S-glutathionyl-2-4-dinitrobenzene [extracellular] = Bicarbonate [cytosol] + Prostaglandin F2alpha [extracellular] + S-glutathionyl-2-4-dinitrobenzene [cytosol]
- VMH r2294: Bicarbonate [cytosol] + prostaglandin F2alpha(1-) [extracellular] + 1-(S-Glutathionyl)-2,4-Dinitrobenzene [cytosol] => Bicarbonate [extracellular] + prostaglandin F2alpha(1-) [cytosol] + 1-(S-Glutathionyl)-2,4-Dinitrobenzene [extracellular]
